cis-1,2-dihydroxy-4-methylcyclohexa-3,5-diene-1-carboxylate dehydrogenase
Rhea reaction RHEA:24224

Enzyme classification: EC 1.3.1.67, cis-1,2-dihydroxy-4-methylcyclohexa-3,5-diene-1-carboxylate dehydrogenase
Equation: (1R,6S)-1,6-dihydroxy-4-methylcyclohexa-2,4-diene-1-carboxylate + NADP(+) = 4-methylcatechol + CO2 + NADPH
Left side:
- (1R,6S)-1,6-dihydroxy-4-methylcyclohexa-2,4-diene-1-carboxylate: CHEBI:58768; formula C8H9O4, charge -1; SMILES CC1=C[C@H](O)[C@@](O)(C(=O)[O-])C=C1
- NADP(+) [NADP(3−)]: CHEBI:58349; formula C21H25N7O17P3, charge -3; SMILES NC(=O)c1ccc[n+]([C@@H]2O[C@H](COP(=O)([O-])OP(=O)([O-])OC[C@H]3O[C@@H](n4cnc5c(N)ncnc54)[C@H](OP(=O)([O-])[O-])[C@@H]3O)[C@@H](O)[C@H]2O)c1
Right side:
- 4-methylcatechol: CHEBI:17254; formula C7H8O2, charge 0; SMILES Cc1ccc(O)c(O)c1
- CO2 [carbon dioxide]: CHEBI:16526; formula CO2, charge 0; SMILES O=C=O
- NADPH [NADPH(4−)]: CHEBI:57783; formula C21H26N7O17P3, charge -4; SMILES NC(=O)C1=CN([C@@H]2O[C@H](COP(=O)([O-])OP(=O)([O-])OC[C@H]3O[C@@H](n4cnc5c(N)ncnc54)[C@H](OP(=O)([O-])[O-])[C@@H]3O)[C@@H](O)[C@H]2O)C=CC1
Reaction SMILES (left to right): CC1=C[C@H](O)[C@@](O)(C(=O)[O-])C=C1.NC(=O)C1=CC=C[N+]([C@@H]2O[C@H](COP(=O)([O-])OP(=O)([O-])OC[C@H]3O[C@@H](N4C=NC5=C4N=CN=C5N)[C@H](OP(=O)([O-])[O-])[C@@H]3O)[C@@H](O)[C@H]2O)=C1>>CC1=CC(O)=C(O)C=C1.O=C=O.NC(=O)C1=CN([C@@H]2O[C@H](COP(=O)([O-])OP(=O)([O-])OC[C@H]3O[C@@H](N4C=NC5=C4N=CN=C5N)[C@H](OP(=O)([O-])[O-])[C@@H]3O)[C@@H](O)[C@H]2O)C=CC1
Status: approved, chemically balanced.
Cross-references: MetaCyc 1.3.1.67-RXN; KEGG R05293

Literature: PMID:3711022
